Curated chemical-gene interactions, Comparative Toxicogenomics Database (part 1 of 2)
Organism: Homo sapiens

The compound results in increased expression of mRNA:
- CNTNAP1, CPSF1, DNAJB1, EGR3, HSPA8, MT1B, MT1E, MT1F, MT1G, MT1X, NFE2L2, ODC1, PPP1R10, SNRNP70, SRGN, UBE2L6 (PMID 15477007)
- EGR1, JUN (PMID 12482581)
- CP (PMID 17032174)
- HMOX1 (PMID 16972258)
- LCMT2 (PMID 9359698)
- SERPINE1 (PMID 12719791)
- SOD2 (PMID 9434740)

The compound results in decreased expression of mRNA:
- ARHGDIA, PPP1CA, SOD1 (PMID 15477007)
- MMP2, MMP9 (PMID 23566884)
- MST1R (PMID 18593918)
- NFKBIA (PMID 9434740)
- TINF2 (PMID 21731707)
- TNF (PMID 11675405)

The compound results in increased expression of protein:
- CP, FOS (PMID 17032174)
- HMOX1 (PMID 16972258)
- JUN (PMID 12482581)
- KL (PMID 21389697)
- LCMT2 (PMID 9359698)

The compound results in decreased activity of protein:
- HSD11B2 (PMID 22796344)
- MMP9 (PMID 22033475)
- RELA (PMID 15382119)

The compound results in decreased expression of:
- ATP7A, MYC (PMID 25070243)

The compound results in decreased secretion of protein:
- IL6, TNF (PMID 33161052)

The compound results in increased phosphorylation of protein:
- BCL2 (PMID 12482581)

The compound results in decreased expression of protein:
- BIRC5 (PMID 29541389)

The compound results in increased activity of protein:
- CASP9 (PMID 12198114)

The compound results in increased secretion of protein:
- CP (PMID 17032174)

Interactions in context:
- [bathocuproine sulfonate co-treated with the compound] inhibits the reaction [[Tetradecanoylphorbol Acetate co-treated with Ionomycin] results in increased expression of ACTB mRNA] (PMID 15477007)
- the compound inhibits the reaction [7,8-Dihydro-7,8-dihydroxybenzo(a)pyrene 9,10-oxide results in decreased phosphorylation of AKT1 protein] (PMID 24431215)
- the compound inhibits the reaction [ALB protein results in increased abundance of Hydrogen Peroxide] (PMID 11961005)
- the compound inhibits the reaction [ALB protein results in increased expression of CCL2 mRNA] (PMID 11961005)
- cordycepin inhibits the reaction [the compound inhibits the reaction [[Dexamethasone co-treated with ascorbate-2-phosphate co-treated with beta-glycerophosphoric acid] results in increased activity of ALPL protein]] (PMID 34575692)
- the compound inhibits the reaction [[Dexamethasone co-treated with ascorbate-2-phosphate co-treated with beta-glycerophosphoric acid] results in increased activity of ALPL protein] (PMID 34575692)
- the compound inhibits the reaction [Testosterone results in increased expression of AR mRNA] (PMID 16139439)
- the compound inhibits the reaction [Testosterone results in increased expression of AR protein] (PMID 16139439)
- [the compound co-treated with bathocuproine sulfonate] results in increased expression of ARHGDIA mRNA (PMID 15477007)
- the compound inhibits the reaction [[Tetradecanoylphorbol Acetate co-treated with Ionomycin] results in increased expression of ARPC2 mRNA] (PMID 15477007)
- [bathocuproine sulfonate co-treated with the compound] inhibits the reaction [[Tetradecanoylphorbol Acetate co-treated with Ionomycin] results in increased expression of ATF4 mRNA] (PMID 15477007)
- the compound inhibits the reaction [Resveratrol results in increased expression of BCL2 mRNA] (PMID 21161674)
- the compound inhibits the reaction [Testosterone results in increased expression of BCL2 mRNA] (PMID 16139439)
- [bathocuproine sulfonate co-treated with the compound] inhibits the reaction [[Tetradecanoylphorbol Acetate co-treated with Ionomycin] results in increased expression of BCL2A1 mRNA] (PMID 15477007)
- bathocuproine sulfonate inhibits the reaction [the compound inhibits the reaction [[Tetradecanoylphorbol Acetate co-treated with Ionomycin] results in increased expression of BCL2A1 mRNA]] (PMID 15477007)
- the compound inhibits the reaction [[Tetradecanoylphorbol Acetate co-treated with Ionomycin] results in increased expression of BCL2A1 mRNA] (PMID 15477007)
- the compound inhibits the reaction [Lipopolysaccharides results in increased expression of BCL2L1 protein] (PMID 18789402)
- the compound inhibits the reaction [BDNF protein results in increased expression of SOD2 protein] (PMID 22261313)
- cordycepin inhibits the reaction [the compound inhibits the reaction [[Dexamethasone co-treated with ascorbate-2-phosphate co-treated with beta-glycerophosphoric acid] results in increased expression of BGLAP mRNA]] (PMID 34575692)
- the compound inhibits the reaction [[Dexamethasone co-treated with ascorbate-2-phosphate co-treated with beta-glycerophosphoric acid] results in increased expression of BGLAP mRNA] (PMID 34575692)
- the compound inhibits the reaction [Tetradecanoylphorbol Acetate results in increased expression of BIRC3 mRNA] (PMID 14527959)
- the compound inhibits the reaction [Resveratrol results in increased expression of BIRC5 mRNA] (PMID 21161674)
- the compound inhibits the reaction [Testosterone results in increased expression of BIRC5 mRNA] (PMID 16139439)
- the compound inhibits the reaction [Testosterone results in increased expression of BIRC5 protein] (PMID 16139439)
- the compound inhibits the reaction [Imatinib Mesylate results in increased cleavage of CASP1 protein] (PMID 35190838)
- [the compound binds to Copper] which results in increased activity of CASP3 protein (PMID 18671963)
- the compound inhibits the reaction [ferruginol results in increased activity of CASP3 protein] (PMID 30086653)
- [bathocuproine sulfonate co-treated with the compound] inhibits the reaction [[Tetradecanoylphorbol Acetate co-treated with Ionomycin] results in decreased expression of CASP8 mRNA] (PMID 15477007)
- bathocuproine sulfonate inhibits the reaction [the compound inhibits the reaction [[Tetradecanoylphorbol Acetate co-treated with Ionomycin] results in decreased expression of CASP8 mRNA]] (PMID 15477007)
- the compound inhibits the reaction [[Tetradecanoylphorbol Acetate co-treated with Ionomycin] results in decreased expression of CASP8 mRNA] (PMID 15477007)
- bathocuproine sulfonate inhibits the reaction [the compound inhibits the reaction [TNF protein results in increased expression of CCL2 mRNA]] (PMID 11006087)
- the compound inhibits the reaction [Glucose results in increased expression of CCL2 mRNA] (PMID 16600694)
- the compound inhibits the reaction [Glucose results in increased secretion of CCL2 protein] (PMID 16600694)
- the compound inhibits the reaction [IL17A protein results in increased expression of CCL2 mRNA] (PMID 12016129)
- the compound inhibits the reaction [TNF protein results in increased expression of CCL2 mRNA] (PMID 11006087)
- [bathocuproine sulfonate co-treated with the compound] inhibits the reaction [[Tetradecanoylphorbol Acetate co-treated with Ionomycin] results in increased expression of CCL3 mRNA] (PMID 15477007)
- the compound inhibits the reaction [[Tetradecanoylphorbol Acetate co-treated with Ionomycin] results in increased expression of CCL3 mRNA] (PMID 15477007)
- [bathocuproine sulfonate co-treated with the compound] inhibits the reaction [[Tetradecanoylphorbol Acetate co-treated with Ionomycin] results in increased expression of CCL3L1 mRNA] (PMID 15477007)
- the compound inhibits the reaction [Shikimic Acid results in increased expression of CCND1 mRNA] (PMID 31048002)
- the compound inhibits the reaction [[Tetradecanoylphorbol Acetate co-treated with Ionomycin] results in decreased expression of CCNG1 mRNA] (PMID 15477007)
- [bathocuproine sulfonate co-treated with the compound] inhibits the reaction [[Tetradecanoylphorbol Acetate co-treated with Ionomycin] results in increased expression of CCT5 mRNA] (PMID 15477007)
- bathocuproine sulfonate inhibits the reaction [the compound inhibits the reaction [[Tetradecanoylphorbol Acetate co-treated with Ionomycin] results in increased expression of CCT5 mRNA]] (PMID 15477007)
- the compound inhibits the reaction [[Tetradecanoylphorbol Acetate co-treated with Ionomycin] results in increased expression of CCT5 mRNA] (PMID 15477007)
- the compound inhibits the reaction [Iron deficiency results in increased expression of CD14 protein] (PMID 20368581)
- [bathocuproine sulfonate co-treated with the compound] inhibits the reaction [[Tetradecanoylphorbol Acetate co-treated with Ionomycin] results in increased expression of CD200 mRNA] (PMID 15477007)
- the compound inhibits the reaction [[Tetradecanoylphorbol Acetate co-treated with Ionomycin] results in increased expression of CD200 mRNA] (PMID 15477007)
- [bathocuproine sulfonate co-treated with the compound] inhibits the reaction [[Tetradecanoylphorbol Acetate co-treated with Ionomycin] results in increased expression of CD44 mRNA] (PMID 15477007)
- the compound inhibits the reaction [lipopolysaccharide, E coli O55-B5 results in decreased expression of CDH1 protein] (PMID 36722465)
- [bathocuproine sulfonate co-treated with the compound] inhibits the reaction [[Tetradecanoylphorbol Acetate co-treated with Ionomycin] results in decreased expression of CDH17 mRNA] (PMID 15477007)
- [the compound co-treated with bathocuproine sulfonate] results in increased expression of CDH17 mRNA (PMID 15477007)
- the compound inhibits the reaction [[Tetradecanoylphorbol Acetate co-treated with Ionomycin] results in decreased expression of CDH17 mRNA] (PMID 15477007)
- the compound inhibits the reaction [lipopolysaccharide, E coli O55-B5 results in increased expression of CDH2 protein] (PMID 36722465)
- the compound inhibits the reaction [Shikimic Acid results in decreased expression of CDKN1A mRNA] (PMID 31048002)
- CEBPB results in increased susceptibility to the compound (PMID 9359698)
- the compound promotes the reaction [CEBPB protein binds to LCMT2 promoter] (PMID 9359698)
- the compound inhibits the reaction [Lipopolysaccharides results in increased activity of CHUK protein] (PMID 11739238)
- the compound inhibits the reaction [[Tetradecanoylphorbol Acetate co-treated with Ionomycin] results in decreased expression of CLN3 mRNA] (PMID 15477007)
- the compound inhibits the reaction [Gemcitabine results in increased expression of CNR1 mRNA] (PMID 21525939)
- the compound inhibits the reaction [Gemcitabine results in increased expression of CNR2 mRNA] (PMID 21525939)
- [the compound co-treated with bathocuproine sulfonate] results in increased expression of CNTNAP1 mRNA (PMID 15477007)
- cordycepin inhibits the reaction [the compound inhibits the reaction [[Dexamethasone co-treated with ascorbate-2-phosphate co-treated with beta-glycerophosphoric acid] results in increased expression of COL1A1 mRNA]] (PMID 34575692)
- the compound inhibits the reaction [[Dexamethasone co-treated with ascorbate-2-phosphate co-treated with beta-glycerophosphoric acid] results in increased expression of COL1A1 mRNA] (PMID 34575692)
- atractylodin promotes the reaction [the compound inhibits the reaction [Lipopolysaccharides results in increased expression of COL1A2 mRNA]] (PMID 34152691)
- the compound inhibits the reaction [Lipopolysaccharides results in increased expression of COL1A2 mRNA] (PMID 34152691)
- the compound promotes the reaction [atractylodin inhibits the reaction [Lipopolysaccharides results in increased expression of COL1A2 mRNA]] (PMID 34152691)
- the compound inhibits the reaction [[Tetradecanoylphorbol Acetate co-treated with Ionomycin] results in decreased expression of COL6A1 mRNA] (PMID 15477007)
- [bathocuproine sulfonate co-treated with the compound] inhibits the reaction [[Tetradecanoylphorbol Acetate co-treated with Ionomycin] results in increased expression of COMT mRNA] (PMID 15477007)
- bathocuproine sulfonate inhibits the reaction [the compound promotes the reaction [[JUN protein binds to FOS protein] which results in increased expression of and results in increased activity of CP protein]] (PMID 17032174)
- bathocuproine sulfonate inhibits the reaction [the compound results in increased expression of CP protein] (PMID 17032174)
- Copper promotes the reaction [the compound promotes the reaction [[JUN protein binds to FOS protein] which results in increased expression of and results in increased activity of CP protein]] (PMID 17032174)
- Copper promotes the reaction [the compound results in increased expression of CP protein] (PMID 17032174)
- [the compound co-treated with bathocuproine sulfonate] results in increased expression of CPSF1 mRNA (PMID 15477007)
- [the compound co-treated with bathocuproine sulfonate] results in increased expression of CREB1 mRNA (PMID 15477007)
- [bathocuproine sulfonate co-treated with the compound] inhibits the reaction [[Tetradecanoylphorbol Acetate co-treated with Ionomycin] results in increased expression of CREM mRNA] (PMID 15477007)
- the compound inhibits the reaction [[Tetradecanoylphorbol Acetate co-treated with Ionomycin] results in increased expression of CREM mRNA] (PMID 15477007)
- the compound inhibits the reaction [[Tetradecanoylphorbol Acetate co-treated with Ionomycin] results in decreased expression of CTBP1 mRNA] (PMID 15477007)
- [bathocuproine sulfonate co-treated with the compound] inhibits the reaction [[Tetradecanoylphorbol Acetate co-treated with Ionomycin] results in decreased expression of CUL5 mRNA] (PMID 15477007)
- the compound inhibits the reaction [[Tetradecanoylphorbol Acetate co-treated with Ionomycin] results in decreased expression of CUL5 mRNA] (PMID 15477007)
- atractylodin promotes the reaction [the compound inhibits the reaction [Lipopolysaccharides results in increased expression of CXCL8 mRNA]] (PMID 34152691)
- atractylodin promotes the reaction [the compound inhibits the reaction [Lipopolysaccharides results in increased secretion of CXCL8 protein]] (PMID 34152691)
- the compound affects the reaction [IL1B results in increased expression of CXCL8 protein] (PMID 19626664)
- the compound inhibits the reaction [Benzene results in increased expression of CXCL8 mRNA] (PMID 11306435)
- the compound inhibits the reaction [Benzo(a)pyrene results in increased expression of CXCL8 mRNA] (PMID 11306435)
- the compound inhibits the reaction [chromium hexavalent ion results in increased expression of CXCL8 mRNA] (PMID 23748240)
- the compound inhibits the reaction [cobaltous chloride results in increased secretion of CXCL8 protein] (PMID 21779360)
- the compound inhibits the reaction [IL17A protein results in increased expression of CXCL8 mRNA] (PMID 12016129)
- the compound inhibits the reaction [Lipopolysaccharides results in increased expression of CXCL8 mRNA] (PMID 34152691)
- the compound inhibits the reaction [Lipopolysaccharides results in increased secretion of CXCL8 protein] (PMID 34152691)
- the compound inhibits the reaction [PLA2G1B protein results in increased expression of CXCL8 protein] (PMID 15528384)
- the compound inhibits the reaction [[Tetradecanoylphorbol Acetate co-treated with Calcimycin] results in increased expression of CXCL8 mRNA] (PMID 23535185)
- the compound inhibits the reaction [Vehicle Emissions results in increased expression of CXCL8 mRNA] (PMID 11306435)
- the compound promotes the reaction [atractylodin inhibits the reaction [Lipopolysaccharides results in increased expression of CXCL8 mRNA]] (PMID 34152691)
- the compound promotes the reaction [atractylodin inhibits the reaction [Lipopolysaccharides results in increased secretion of CXCL8 protein]] (PMID 34152691)
- [the compound binds to Copper] which affects the localization of CYCS protein (PMID 18671963)
- the compound inhibits the reaction [TNF protein results in decreased expression of CYP1A1 mRNA] (PMID 9756946)
- the compound inhibits the reaction [Lipopolysaccharides results in decreased expression of CYP2A13 mRNA] (PMID 23884085)
- the compound inhibits the reaction [aflatoxin G1 results in increased expression of CYP2E1 protein] (PMID 36997055)
- the compound inhibits the reaction [Fenretinide results in increased expression of DDIT3 protein] (PMID 16972258)
- [the compound co-treated with bathocuproine sulfonate] results in increased expression of DNAJB1 mRNA (PMID 15477007)
- bathocuproine sulfonate inhibits the reaction [the compound inhibits the reaction [[Tetradecanoylphorbol Acetate co-treated with Ionomycin] results in increased expression of DUSP4 mRNA]] (PMID 15477007)
- the compound inhibits the reaction [[Tetradecanoylphorbol Acetate co-treated with Ionomycin] results in increased expression of DUSP4 mRNA] (PMID 15477007)
- the compound inhibits the reaction [arsenite results in increased expression of and results in increased secretion of EGF protein] (PMID 36343453)
- the compound inhibits the reaction [EGF protein results in increased activity of MMP9 protein] (PMID 16340751)
- the compound inhibits the reaction [EGF protein results in increased expression of MMP9 mRNA] (PMID 16340751)
- the compound inhibits the reaction [EGF protein results in increased expression of PLAU mRNA] (PMID 16340751)
- [Copper binds to the compound] which results in increased phosphorylation of EGFR protein (PMID 18346929)
- 2-(2-amino-3-methoxyphenyl)-4H-1-benzopyran-4-one inhibits the reaction [the compound results in increased expression of EGR1 mRNA] (PMID 12482581)
- SB 203580 promotes the reaction [the compound results in increased expression of EGR1 mRNA] (PMID 12482581)
- [bathocuproine sulfonate co-treated with the compound] inhibits the reaction [[Tetradecanoylphorbol Acetate co-treated with Ionomycin] results in increased expression of EGR2 mRNA] (PMID 15477007)
- the compound inhibits the reaction [[Tetradecanoylphorbol Acetate co-treated with Ionomycin] results in increased expression of EGR2 mRNA] (PMID 15477007)
- [the compound co-treated with bathocuproine sulfonate] results in increased expression of EGR3 mRNA (PMID 15477007)
- the compound inhibits the reaction [pervanadate results in increased cleavage of ERBB4 protein] (PMID 9685416)
- the compound inhibits the reaction [Lipopolysaccharides results in increased activity of F3 protein] (PMID 17141290)
- the compound inhibits the reaction [Lipopolysaccharides results in increased expression of F3 mRNA] (PMID 17141290)
- the compound inhibits the reaction [Lipopolysaccharides results in increased expression of F3 protein] (PMID 17141290)
- atractylodin promotes the reaction [the compound inhibits the reaction [Lipopolysaccharides results in increased expression of FN1 mRNA]] (PMID 34152691)
- atractylodin promotes the reaction [the compound inhibits the reaction [Lipopolysaccharides results in increased expression of FN1 protein]] (PMID 34152691)
- the compound inhibits the reaction [Glucose results in increased expression of FN1 mRNA] (PMID 12388107)
- the compound inhibits the reaction [Glucose results in increased expression of FN1 protein] (PMID 12388107)
- the compound inhibits the reaction [Lipopolysaccharides results in increased expression of FN1 mRNA] (PMID 34152691)
- the compound inhibits the reaction [Lipopolysaccharides results in increased expression of FN1 protein] (PMID 34152691)
- the compound promotes the reaction [atractylodin inhibits the reaction [Lipopolysaccharides results in increased expression of FN1 mRNA]] (PMID 34152691)
- the compound promotes the reaction [atractylodin inhibits the reaction [Lipopolysaccharides results in increased expression of FN1 protein]] (PMID 34152691)
- bathocuproine sulfonate inhibits the reaction [the compound inhibits the reaction [[Tetradecanoylphorbol Acetate co-treated with Ionomycin] results in increased expression of FOS protein]] (PMID 15477007)
- the compound inhibits the reaction [IL1B protein results in increased expression of FOS mRNA] (PMID 7539260)
- the compound inhibits the reaction [[Tetradecanoylphorbol Acetate co-treated with Ionomycin] results in increased expression of FOS protein] (PMID 15477007)
- the compound inhibits the reaction [[Tetradecanoylphorbol Acetate co-treated with Ionomycin] results in increased expression of FOSL2 mRNA] (PMID 15477007)
- [bathocuproine sulfonate co-treated with the compound] inhibits the reaction [[Tetradecanoylphorbol Acetate co-treated with Ionomycin] results in decreased expression of FYB1 mRNA] (PMID 15477007)
- the compound inhibits the reaction [[Tetradecanoylphorbol Acetate co-treated with Ionomycin] results in decreased expression of FYB1 mRNA] (PMID 15477007)
- the compound inhibits the reaction [Aclarubicin results in increased expression of GATA1 mRNA] (PMID 10656287)
- the compound inhibits the reaction [Butyric Acid results in increased expression of GATA1 mRNA] (PMID 10656287)
- [bathocuproine sulfonate co-treated with the compound] inhibits the reaction [[Tetradecanoylphorbol Acetate co-treated with Ionomycin] results in decreased expression of GFRA2 mRNA] (PMID 15477007)
- the compound inhibits the reaction [[Tetradecanoylphorbol Acetate co-treated with Ionomycin] results in decreased expression of GFRA2 mRNA] (PMID 15477007)
- [the compound co-treated with bathocuproine sulfonate] results in increased expression of GNAS mRNA (PMID 15477007)
- [bathocuproine sulfonate co-treated with the compound] inhibits the reaction [[Tetradecanoylphorbol Acetate co-treated with Ionomycin] results in decreased expression of GNLY mRNA] (PMID 15477007)
- the compound inhibits the reaction [[Tetradecanoylphorbol Acetate co-treated with Ionomycin] results in decreased expression of GNLY mRNA] (PMID 15477007)
- [the compound co-treated with bathocuproine sulfonate] results in increased expression of GTF2H2C mRNA (PMID 15477007)
- the compound inhibits the reaction [TNF protein promotes the reaction [aflatoxin G1 results in increased phosphorylation of H2AX protein]] (PMID 36997055)
- [bathocuproine sulfonate co-treated with the compound] inhibits the reaction [[Tetradecanoylphorbol Acetate co-treated with Ionomycin] results in increased expression of HADHA mRNA] (PMID 15477007)
- the compound inhibits the reaction [[Tetradecanoylphorbol Acetate co-treated with Ionomycin] results in decreased expression of HARS1 mRNA] (PMID 15477007)
- [bathocuproine sulfonate co-treated with the compound] inhibits the reaction [[Tetradecanoylphorbol Acetate co-treated with Ionomycin] results in increased expression of HCK mRNA] (PMID 15477007)
- [HLA-B protein alternative form co-treated with the compound] results in decreased expression of and affects the localization of RELA protein (PMID 36423715)
- [the compound co-treated with HLA-B protein alternative form] results in decreased expression of HLA-B protein alternative form (PMID 36423715)
- [the compound co-treated with HLA-B protein alternative form] results in decreased expression of PSMB9 protein (PMID 36423715)
- [the compound co-treated with HLA-B protein alternative form] results in decreased expression of TAP1 protein (PMID 36423715)
- [the compound co-treated with HLA-B protein alternative form] results in decreased secretion of IL1B protein (PMID 36423715)
- [the compound co-treated with HLA-B protein alternative form] results in decreased secretion of TNF protein (PMID 36423715)
- the compound inhibits the reaction [[HLA-B protein alternative form co-treated with 2,2,2-trichloroethanol] results in increased expression of and affects the localization of RELA protein] (PMID 36423715)
- the compound inhibits the reaction [[HLA-B protein alternative form co-treated with 2,2,2-trichloroethanol] results in increased expression of HLA-B protein alternative form] (PMID 36423715)
- the compound inhibits the reaction [[HLA-B protein alternative form co-treated with 2,2,2-trichloroethanol] results in increased expression of PSMB8 protein] (PMID 36423715)
- the compound inhibits the reaction [[HLA-B protein alternative form co-treated with 2,2,2-trichloroethanol] results in increased expression of PSMB9 protein] (PMID 36423715)
- the compound inhibits the reaction [[HLA-B protein alternative form co-treated with 2,2,2-trichloroethanol] results in increased expression of TAP1 protein] (PMID 36423715)
- the compound inhibits the reaction [[HLA-B protein alternative form co-treated with 2,2,2-trichloroethanol] results in increased secretion of IL1B protein] (PMID 36423715)
- the compound inhibits the reaction [[HLA-B protein alternative form co-treated with 2,2,2-trichloroethanol] results in increased secretion of TNF protein] (PMID 36423715)
- the compound inhibits the reaction [Aclarubicin results in increased expression of HMBS mRNA] (PMID 10656287)
- the compound inhibits the reaction [Butyric Acid results in increased expression of HMBS mRNA] (PMID 10656287)
- the compound inhibits the reaction [[Tetradecanoylphorbol Acetate co-treated with Ionomycin] results in decreased expression of HMGB1 mRNA] (PMID 15477007)
- the compound promotes the reaction [Fenretinide results in increased expression of HMOX1 mRNA] (PMID 16972258)
- the compound promotes the reaction [Fenretinide results in increased expression of HMOX1 protein] (PMID 16972258)
- [the compound co-treated with bathocuproine sulfonate] results in increased expression of HNRNPUL1 mRNA (PMID 15477007)
- bathocuproine sulfonate inhibits the reaction [the compound promotes the reaction [[Tetradecanoylphorbol Acetate co-treated with Ionomycin] results in increased expression of HSPA8 mRNA]] (PMID 15477007)
- [the compound co-treated with bathocuproine sulfonate] results in increased expression of HSPA8 mRNA (PMID 15477007)
- the compound promotes the reaction [[Tetradecanoylphorbol Acetate co-treated with Ionomycin] results in increased expression of HSPA8 mRNA] (PMID 15477007)
- [the compound co-treated with bathocuproine sulfonate] results in increased expression of HYAL3 mRNA (PMID 15477007)
- the compound inhibits the reaction [TNF protein results in increased expression of ICAM1 mRNA] (PMID 14572618)
- the compound inhibits the reaction [TNF protein results in increased expression of ICAM1 protein] (PMID 14572618)
- the compound inhibits the reaction [deoxynivalenol inhibits the reaction [[IFNG protein co-treated with TNF protein co-treated with IL1B protein] results in increased expression of NOS2 protein]] (PMID 25766886)
- the compound inhibits the reaction [[TNF protein co-treated with IFNG protein co-treated with IL1B protein] results in increased expression of NOS2 mRNA] (PMID 18039960)
- the compound inhibits the reaction [[TNF protein co-treated with IFNG protein] results in increased expression of NOS2 mRNA] (PMID 8903404)
- the compound results in decreased susceptibility to [TNF protein co-treated with IFNG protein] (PMID 8903404)
- the compound inhibits the reaction [[Tetradecanoylphorbol Acetate co-treated with Ionomycin] results in increased expression of IFNGR2 mRNA] (PMID 15477007)
- the compound inhibits the reaction [IL17A protein results in increased activity of NFKB1 protein] (PMID 12016129)
- the compound inhibits the reaction [IL17A protein results in increased activity of RELA protein] (PMID 12016129)
- the compound inhibits the reaction [IL17A protein results in increased expression of IL6 mRNA] (PMID 12016129)
- the compound inhibits the reaction [2,3,5-trichloro-6-phenyl-(1,4)benzoquinone results in increased expression of IL1B protein] (PMID 35349355)
- the compound inhibits the reaction [cobaltous chloride results in increased secretion of IL1B protein] (PMID 21779360)
- the compound inhibits the reaction [Ethanol results in increased expression of and results in increased secretion of IL1B protein] (PMID 33161052)
- the compound inhibits the reaction [IL1B protein results in increased expression of NOS2 mRNA] (PMID 7539260)
- the compound inhibits the reaction [Imatinib Mesylate results in increased secretion of IL1B protein] (PMID 35190838)
- the compound inhibits the reaction [[Tetradecanoylphorbol Acetate co-treated with Calcimycin] results in increased expression of IL1B mRNA] (PMID 23535185)
- bathocuproine sulfonate inhibits the reaction [the compound inhibits the reaction [[Tetradecanoylphorbol Acetate co-treated with Ionomycin] results in increased expression of IL2 mRNA]] (PMID 15477007)
- the compound inhibits the reaction [[Tetradecanoylphorbol Acetate co-treated with Ionomycin] results in increased expression of IL2 mRNA] (PMID 15477007)
- [bathocuproine sulfonate co-treated with the compound] inhibits the reaction [[Tetradecanoylphorbol Acetate co-treated with Ionomycin] results in increased expression of IL2RB mRNA] (PMID 15477007)
- the compound inhibits the reaction [[Tetradecanoylphorbol Acetate co-treated with Ionomycin] results in increased expression of IL2RB mRNA] (PMID 15477007)
- atractylodin promotes the reaction [the compound inhibits the reaction [Lipopolysaccharides results in increased expression of IL6 mRNA]] (PMID 34152691)
- atractylodin promotes the reaction [the compound inhibits the reaction [Lipopolysaccharides results in increased secretion of IL6 protein]] (PMID 34152691)
- the compound inhibits the reaction [2,3,5-trichloro-6-phenyl-(1,4)benzoquinone results in increased expression of IL6 protein] (PMID 35349355)
- the compound inhibits the reaction [cobaltous chloride results in increased secretion of IL6 protein] (PMID 21779360)
- the compound inhibits the reaction [Ethanol results in increased expression of and results in increased secretion of IL6 protein] (PMID 33161052)
- the compound inhibits the reaction [lipopolysaccharide, E coli O55-B5 results in increased secretion of IL6 protein] (PMID 36722465)
- the compound inhibits the reaction [Lipopolysaccharides results in increased expression of IL6 mRNA] (PMID 34152691)
- the compound inhibits the reaction [Lipopolysaccharides results in increased secretion of IL6 protein] (PMID 34152691)
- the compound inhibits the reaction [Ozone results in increased expression of IL6 mRNA] (PMID 23665308)
- the compound inhibits the reaction [[Tetradecanoylphorbol Acetate co-treated with Calcimycin] results in increased expression of IL6 mRNA] (PMID 23535185)

Compound: pyrrolidine dithiocarbamic acid (MeSH C020972)
